Class: protein

Ligands:
1. Approved drug: inotuzumab ozogamicin (antibody, binding; pKd 9.7; human; PMID 14615373)
2. Approved drug: moxetumomab pasudotox (antibody, binding; pKd 8.2; human; PMID 22355053, 22003067)

Target: CD22
Family: CD molecules; Other immune checkpoint proteins; SIGLECs (conserved)
Genes: human CD22